# Rab7a (RAB7, member RAS oncogene family)

Organism: Mus musculus
Source: PhosphoSitePlus regulatory sites

Modified sites with a known effect (1):
- S72 phosphorylation: AGQERFQsLGVAFYR | domain Ras | function: molecular association, regulation; intracellular localization | protein binding: CHML (disrupted); CHM (disrupted); RILP (disrupted) | note: endo-lysosomal localization S72A mutant, S72D or S72E mutant were diffusely localized | PMID 26038114

Protein type: G protein; G protein, monomeric; G protein, monomeric, Rab
UniProt: P51150
